MNXR157362: Isomerization (C16:4), Mitochondrial

Reaction: (2E,7Z,10Z,13Z)-hexadecatetraenoyl-CoA (MNXM744415) = 3,7,10,13-Hexadecatetraenoyl Coenzyme A (MNXM744428)
Mass and charge balanced.
Compounds:
- (2E,7Z,10Z,13Z)-hexadecatetraenoyl-CoA (MNXM744415; chebi:233792), C37H54N7O17P3S, charge -4, SMILES CC/C=C\C/C=C\C/C=C\CCC/C=C/C(=O)SCCNC(=O)CCNC(=O)[C@H](O)C(C)(C)COP(=O)([O-])OP(=O)([O-])OC[C@H]1O[C@@H](N2C=NC3=C2N=CN=C3N)[C@H](O)[C@@H]1OP(=O)([O-])[O-]
- 3,7,10,13-Hexadecatetraenoyl Coenzyme A (MNXM744428; biggM:3hexdtetcoa), C37H54N7O17P3S, charge -4, SMILES CC/C=C\C/C=C\C/C=C\CC/C=C\CC(=O)SCCNC(=O)CCNC(=O)[C@H](O)C(C)(C)COP(=O)([O-])OP(=O)([O-])OC[C@H]1O[C@@H](N2C=NC3=C2N=CN=C3N)[C@H](O)[C@@H]1OP(=O)([O-])[O-]

The same reaction in each source database:
- BiGG FAOXC164m (Isomerization (C16:4), Mitochondrial): 2,7,10,13-Hexadecatetraenoyl Coenzyme A = 3,7,10,13-Hexadecatetraenoyl Coenzyme A
- BiGG FAOXC164x (Isomerization (C16:4), Peroxisomal): 2,7,10,13-Hexadecatetraenoyl Coenzyme A = 3,7,10,13-Hexadecatetraenoyl Coenzyme A
